Pathway: dimethylallyl diphosphate biosynthesis
Organism: Chlamydia trachomatis serovar L2b (strain UCH-1/proctitis)

Class: Isoprenoid biosynthesis

Sub-pathway: dimethylallyl diphosphate from (2E)-4-hydroxy-3-methylbutenyl diphosphate
Step 1 of 1: 4-hydroxy-3-methylbut-2-enyl diphosphate reductase, gene ispH (CTLon_0234), UniProt B0BAX0, EC 1.17.7.4
  isopentenyl diphosphate + 2 oxidized [2Fe-2S]-[ferredoxin] + H2O = (2E)-4-hydroxy-3-methylbut-2-enyl diphosphate + 2 reduced [2Fe-2S]-[ferredoxin] + 2 H(+) [RHEA:24488]
  dimethylallyl diphosphate + 2 oxidized [2Fe-2S]-[ferredoxin] + H2O = (2E)-4-hydroxy-3-methylbut-2-enyl diphosphate + 2 reduced [2Fe-2S]-[ferredoxin] + 2 H(+) [RHEA:24825]
  Cofactors: [4Fe-4S] cluster
  Evidence for the pathway: by sequence model
